VCP-NSFL1C AAA ATPase complex
Organism: Homo sapiens
Complex Portal accession: CPX-262
Also called: p47-VCP complex; NSFL1-VCP complex; p47-p97 complex; NSFL1C-p97 complex
Assembly: Heterononamer

A type II AAA ATPase that is involved in the dislocation/extraction step of its substrate proteins from cellular structures or multiprotein complexes into the cytosol where they are largely degraded by the proteasome. Required for the monoubiquitylation of Golgi proteins during mitotic Golgi disassembly essential for postmitotic Golgi membrane fusion.

Properties: MW ~0.72MDa VCP has two AAA domains, D1 and D2 that form two stacked hexameric rings with a central channel. Substrate proteins are unfolded, or stripped from partners or membranes, by inserting them into the D1 pore and threading them through the central channel followed by ejection from the D2 pore. The active hexamer is in a stair-case configuration that enables threading to be driven by a hand-over-hand mechanism in which ATP hydrolysis in the subunit at the bottom of the VCP spiral triggers the detachment of this subunit from the spiral and induces its reattachment to the substrate peptide at the top.

Gene Ontology: ATP binding (GO:0005524); ubiquitin-dependent protein catabolic process (GO:0006511); VCP-NSFL1C complex (GO:1990730); ATPase activity (GO:0016887); cytoplasm (GO:0005737)

Components:
1. VCP (Transitional endoplasmic reticulum ATPase, UniProt P55072), 6 copies
2. NSFL1C (NSFL1 cofactor p47, UniProt Q9UNZ2), 3 copies

EC: 3.6.4.6
Rhea reactions: RHEA:13065
Evidence: physical interaction evidence used in manual assertion (ECO:0000353); intact:EBI-15930651
References: PMID 28819009, PMID 18208387, PMID 21914798